Organism: Pseudotsuga menziesii (Douglas-fir) (Abies menziesii)

Sub-pathway: L-methionine from L-homocysteine (MetE route)
Step 1 of 1: 5-methyltetrahydropteroyltriglutamate--homocysteine methyltransferase, UniProt P85918, EC 2.1.1.14
  5-methyltetrahydropteroyltri-L-glutamate + L-homocysteine = tetrahydropteroyltri-L-glutamate + L-methionine [RHEA:21196]
  Cofactors: Zn(2+)
  Location: Cytoplasm
  Evidence for the pathway: by similarity

Pathway: L-methionine biosynthesis via de novo pathway (amino-acid biosynthesis) in Pseudotsuga menziesii (Douglas-fir) (Abies menziesii).
